Flavonoids interrupt the pathological feedback loop between hypertension and intestinal permeability
Dietary Flavonoids as Cross-System Modulators of Hypertension and Intestinal Permeability. Jessica P. Danh, et al. Molecules. 2026 Jan;31(1). PMC12787159, F4

Flavonoids interrupt the pathological feedback loop between hypertension and intestinal permeability. Angiotensin (Ang) II—Ang II Type 1 Receptor (AT1R) signaling in vascular and intestinal epithelial cells promotes NADPH oxidase (NOX)-derived reactive oxygen species (ROS) generation and NF-κB-mediated inflammation which collectively reduce endothelial nitric oxide synthase (eNOS) activity and impair vasodilation. Concurrently, this pathway increases myosin light chain kinase (MLCK) activity and disrupts tight junction (TJ) structure by decreasing TJ protein expression and localization. Together, these processes contribute to endothelial dysfunction, vasoconstriction, and increased intestinal permeability. The resulting luminal antigen translocation triggers systemic inflammation and oxidative stress, further exacerbating vascular injury. Flavonoids counteract these effects by inhibiting NOX, NF-κB, and MLCK activity, enhancing eNOS function, and stabilizing TJ integrity, thereby restoring vascular and intestinal homeostasis. Up arrow indicate increase; blunt-ended arrow indicate inhibition. Created with BioRender.com

Automatic matches of the figure's words to Homo sapiens gene names (unchecked): AGTR1, NOS3, ENO4, MYLK, MYLK2, MYLK3
